# TAS1R3
Type: protein
Organism: Homo sapiens
Identifier: Q7RTX0
Protein name: Taste receptor type 1 member 3

Targets:
1. TAS1R3 is a component of TAS1R1-TAS1R3 type 1 taste receptor complex (complex). PMID 40555359
2. TAS1R3 is a component of TAS1R2-TAS1R3 type 1 taste receptor complex (complex). PMID 40555359